Glucogallin Attenuates the LPS-Induced Signaling in Macrophages and Protects Mice against Sepsis
Glucogallin Attenuates the LPS-Induced Signaling in Macrophages and Protects Mice against Sepsis. Rajveer Singh, et al. Int J Mol Sci. 2022 Oct;23(19):11254. PMC9569803, F19

Represents the predicted protective pathway of BGG for blocking LPS signalling.

Candidate Homo sapiens genes, from OCR of the figure and alias matching: TLR4, RELA, MYD88, TRAF6, FAS, NLRP3
Candidate Mus musculus genes, from OCR of the figure and alias matching: Rela, Myd88, Traf6, Fas, Nlrp3
